Protein: Nox1 (NADPH oxidase 1)
Species: Rattus norvegicus
Database: PhosphoSitePlus regulatory sites
Protein type: Channel, misc.; EC 1.-.-.-; Membrane protein, integral; Membrane protein, multi-pass; Motility/polarity/chemotaxis; Oxidoreductase
UniProt: Q9WV87

Modified sites with a known effect (1):
- T429 phosphorylation: RAHNKLKtQKIYFYW | domain NAD_binding_6 | function: molecular association, regulation; enzymatic activity, induced | process: cell motility, induced | protein binding: NOXA1 (induced) | note: NADPH oxidase activity induced, ROS production increased, Cell migration induced | PMID 25228390
